Fatty Acids, Omega-3
Bos taurus, Comparative Toxicogenomics Database, MeSH D015525

Fatty Acids, Omega-3 results in increased expression of mRNA:
- PPARG, PTGS2 (PMID 22464816)

Fatty Acids, Omega-3 results in decreased expression of mRNA:
- FABP1 (PMID 22464816)

Fatty Acids, Omega-3 results in increased expression of protein:
- IGF1 (PMID 22464816)
